TEP1 (SGD:S000005072)
GO-CAM causal activity model. Organism: Saccharomyces cerevisiae S288C.

Annotated activities:
- TEP1 has no recorded molecular function [no data found: GO_REF:0000015]
- TEP1 acts in ascospore wall assembly [mutant phenotype: PMID 11070083]
Other statements:
- TEP1 (located in cytoplasm) [direct assay: PMID 15913452]